2-aminoethylphosphonate dioxygenase
EC 1.14.11.46
Class: Oxidoreductases > Acting on paired donors, with incorporation or reduction of molecular oxygen > With 2-oxoglutarate as one donor, and incorporation of one atom of oxygen into each donor
Systematic name: (2-aminoethyl)phosphonate,2-oxoglutarate:oxygen oxidoreductase (1-hydroxylating)
Also called: phnY (gene name)

[Reaction]
* (2-aminoethyl)phosphonate + 2-oxoglutarate + O2 = (2-amino-1-hydroxyethyl)phosphonate + succinate + CO2

[Reactions in KEGG]
* 2-Aminoethylphosphonate + 2-Oxoglutarate + Oxygen <=> (2-Amino-1-hydroxyethyl)phosphonate + Succinate + CO2 (R10724)

[Substrates]
* (2-aminoethyl)phosphonate; 2-oxoglutarate; O2

[Products]
* (2-amino-1-hydroxyethyl)phosphonate; succinate; CO2

[Pathways]
* Phosphonate and phosphinate metabolism (map00440)
* Metabolic pathways (map01100)

[Comment]
* Requires Fe2+ and ascorbate. The enzyme, characterized from an uncultured marine bacterium, is involved in a (2-aminoethyl)phosphonate degradation pathway.

[Orthologs]
* 2-aminoethylphosphonate dioxygenase (phnY, K21195)

[History]
* EC 1.14.11.46 created 2014

[References]
* McSorley FR et al. PhnY and PhnZ comprise a new oxidative pathway for enzymatic cleavage of a carbon-phosphorus bond. J Am Chem Soc 134:8364-7 (2012) PMID:22564006
